Curated chemical-gene interactions, Comparative Toxicogenomics Database
Organism: Didelphis virginiana

Interactions in context:
- the compound inhibits the reaction [Cisplatin results in increased cleavage of and results in increased activity of CASP3 protein] (PMID 16013042)
- the compound inhibits the reaction [Cisplatin results in increased phosphorylation of and results in increased activity of MAPK1 protein] (PMID 16013042)
- the compound inhibits the reaction [Cisplatin results in increased phosphorylation of and results in increased activity of MAPK3 protein] (PMID 16013042)

Compound: 2-(2-amino-3-methoxyphenyl)-4H-1-benzopyran-4-one (MeSH C093973)
